A drug

## Properties
* Formula: C2H3O2R(C2H4O)n
* Type: Peptide
* Sequence: CDLPQTHSLG SRRTLMLLAQ MRRISLFSCL KDRHDFGFPQ EEFGNQFQKA ETIPVLHEMI QQIFNLFSTK DSSAAWDETL LDKFYTELYQ QLNDLEACVI QGVGVTETPL MKEDSILAVR KYFQRITLYL KEKKYSPCAW EVVRAEIMRS FSLSTNLQES LRSKE (Disulfide bridge: 1-98, 29-138; Pegylation site: 1, 31, 121, 134)

## Efficacy
* Antiviral, Biological response modifier

## Diseases
* Melanoma
* Chronic Hepatitis C

## Targets
* IFNAR1
* IFNAR2

## Pathways of the targets
* Cytokine-cytokine receptor interaction (hsa04060)
* Toll-like receptor signaling pathway (hsa04620)
* JAK-STAT signaling pathway (hsa04630)
* Natural killer cell mediated cytotoxicity (hsa04650)
* Hepatitis C (hsa05160)
* Pathways in cancer (hsa05200)

## Interactions
* CYP inhibition: CYP1A2, CYP2D6

## Class
* Immunological agent
* DG01752  Interferone
* Metabolizing enzyme inhibitor
* DG01634  CYP1A2 inhibitor
* DG01645  CYP2D6 inhibitor

This drug is Peginterferon alfa-2b (USAN/INN).
KEGG drug D02748
Also called: Peginterferon alfa-2b (genetical recombination) (JAN); Pegintron (TN); Sylatron (TN)

## Classification
* Anatomical Therapeutic Chemical (ATC) classification > L ANTINEOPLASTIC AND IMMUNOMODULATING AGENTS > L03 IMMUNOSTIMULANTS > L03A IMMUNOSTIMULANTS > L03AB Interferons > L03AB10 Peginterferon alfa-2b
* USP drug classification > Immunological Agents > Immunostimulants > Interferons > Peginterferon Alfa-2b
* Drug groups > Immunological agent > DG01752  Interferone
* Drug groups > Metabolizing enzyme inhibitor > DG01634  CYP1A2 inhibitor
* Drug groups > Metabolizing enzyme inhibitor > DG01645  CYP2D6 inhibitor
* Target-based classification of drugs > Signaling molecules and receptors > Cytokine receptors > Interferon receptors > IFNAR1
* Target-based classification of drugs > Signaling molecules and receptors > Cytokine receptors > Interferon receptors > IFNAR2
* Antimicrobials > Antivirals > Entry, fusion or uncoating inhibitor > Interferon
* New drug approvals in Europe [br08329.html] > European public assessment reports (EPAR) authorised medicine
* New drug approvals in Japan [br08318.html] > Drugs with new active ingredients
* Drug metabolizing enzymes and transporters [br08309.html] > Drug metabolizing enzymes
* Pharmacogenomic biomarkers [br08341.html] > Polymorphisms and mutations affecting drug response

## Comment
* R: Interferon alfa-2b
* ATC code: L03AB10

## Cross-references
* CAS: 215647-85-1
* PubChem: 47205820
